# Ubiquitin E3 ligase (SIAH1, SIP, SKP1A, TBL1X)

Organism: Homo sapiens

## Subunits
Calcyclin-binding protein (CACYBP, UniProt Q9HB71). May be involved in calcium-dependent ubiquitination and subsequent proteosomal degradation of target proteins. Probably serves as a molecular bridge in ubiquitin E3 complexes. Participates in the ubiquitin-mediated degradation of beta-catenin (CTNNB1)
E3 ubiquitin-protein ligase SIAH1 (SIAH1, UniProt Q8IUQ4), EC 6.3.2.-. E3 ubiquitin-protein ligase that mediates ubiquitination and subsequent proteasomal degradation of target proteins. E3 ubiquitin ligases accept ubiquitin from an E2 ubiquitin- conjugating enzyme in the form of a thioester and then directly transfers the ubiquitin to targeted substrates. Mediates E3 ubiquitin ligase activity either through direct binding to substrates or by functioning as the essential RING domain subunit of larger E3 complexes. Triggers the ubiquitin-mediated degradation of many substrates, including proteins involved in transcription regulation (MYB, POU2AF1, PML and RBBP8), a cell surface receptor (DCC), cytoplasmic signal transduction molecules (KLF10/TIEG1 and NUMB), an antiapoptotic protein (BAG1), a microtubule motor protein (KIF22), a protein involved in synaptic vesicle function in neurons (SYP), a structural protein (CTNNB1) and SNCAIP. It is thereby involved in many cellular processes such as apoptosis, tumor suppression, cell cycle, axon guidance, transcription regulation, spermatogenesis and TNF-alpha signaling. Has some overlapping function with SIAH2. Induces apoptosis in cooperation with PEG3
S-phase kinase-associated protein 1 (SKP1, UniProt P63208). Essential component of the SCF (SKP1-CUL1-F-box protein) ubiquitin ligase complex, which mediates the ubiquitination of proteins involved in cell cycle progression, signal transduction and transcription. In the SCF complex, serves as an adapter that links the F-box protein to CUL1. The functional specificity of the SCF complex depends on the F-box protein as substrate recognition component. SCF(BTRC) and SCF(FBXW11) direct ubiquitination of CTNNB1 and participate in Wnt signaling. SCF(FBXW11) directs ubiquitination of phosphorylated NFKBIA. SCF(BTRC) directs ubiquitination of NFKBIB, NFKBIE, ATF4, SMAD3, SMAD4, CDC25A, FBXO5 and probably NFKB2. SCF(SKP2) directs ubiquitination of phosphorylated CDKN1B/p27kip and is involved in regulation of G1/S transition. SCF(SKP2) directs ubiquitination of ORC1, CDT1, RBL2, ELF4, CDKN1A, RAG2, FOXO1A, and probably MYC and TAL1. SCF(FBXW7) directs ubiquitination of cyclin E, NOTCH1 released notch intracellular domain (NICD), and probably PSEN1. SCF(FBXW2) directs ubiquitination of GCM1. SCF(FBXO32) directs ubiquitination of MYOD1. SCF(FBXO7) directs ubiquitination of BIRC2 and DLGAP5. SCF(FBXO33) directs ubiquitination of YBX1. SCF(FBXO11) directs ubiquitination of BCL6 and DTL but does not seem to direct ubiquitination of TP53. SCF(BTRC) mediates the ubiquitination of NFKBIA at 'Lys-21' and 'Lys-22'; the degradation frees the associated NFKB1-RELA dimer to translocate into the nucleus and to activate transcription. SCF(CCNF) directs ubiquitination of CCP110. SCF(FBXL3) and SCF(FBXL21) direct ubiquitination of CRY1 and CRY2. SCF(FBXO9) direct ubiquitination of TTI1 and TELO2. SCF(FBXO10) direct ubiquitination of BCL2.
F-box-like/WD repeat-containing protein TBL1X (TBL1X, UniProt O60907). F-box-like protein involved in the recruitment of the ubiquitin/19S proteasome complex to nuclear receptor-regulated transcription units. Plays an essential role in transcription activation mediated by nuclear receptors. Probably acts as integral component of corepressor complexes that mediates the recruitment of the 19S proteasome complex, leading to the subsequent proteasomal degradation of transcription repressor complexes, thereby allowing cofactor exchange.